# Alpha-1,3-galactosyltransferase 2 (gene A3GALT2, UniProt U3KPV4, HMDBP13659); also called Isoglobotriaosylceramide synthase, iGb3 synthase, iGb3S

Organism: Homo sapiens
EC: 2.4.1.87
Specific function: Synthesizes the galactose-alpha(1,3)-galactose group on the glycosphingolipid isoglobotrihexosylceramide or isogloboside 3 (iGb3) by catalyzing the transfer of galactose from UDP-Galactose to its acceptor molecule Gal-beta-1,4-Glc-ceramide. Can also catalyze the addition of galactose to iGb3 itself to form polygalactose structures.
Domains: Glyco_transf_6 (PF03414)

## Associated metabolites
Isoglobotrihexosylceramide

## Pathways
Glycosphingolipid biosynthesis - globo and isoglobo series (map00603)

## Gene Ontology
Biological process: cellular response to manganese ion; lipid glycosylation; carbohydrate metabolic process; glycosphingolipid biosynthetic process
Cellular component: Golgi cisterna membrane; Golgi apparatus; integral to membrane; vesicle
Molecular function: transferase activity, transferring glycosyl groups; metal ion binding; N-acetyllactosaminide 3-alpha-galactosyltransferase activity

## References
PMID 16710414, PMID 18630988, PMID 23378701